Crlf2 (MGI:MGI:1889506)
GO-CAM causal activity model. Organism: Mus musculus.

Annotated activities:
- Crlf2 acts causally upstream of or within immunoglobulin production involved in immunoglobulin-mediated immune response (occurs in lung) [direct assay: PMID 16142237]
- Crlf2 acts causally upstream of or within inflammatory response (occurs in lung) [mutant phenotype: PMID 16142237]
- Crlf2 acts causally upstream of or within T-helper 2 cell cytokine production (occurs in lung) [direct assay: PMID 16142237]
Other statements:
- Crlf2 (located in external side of plasma membrane) [direct assay: PMID 15488943]